Pathway figure: IGF1/IGF1R axis and its downstream signaling pathway
Paper: Manipulating the tumor immune microenvironment to improve cancer immunotherapy: IGF1R, a promising target. Marsha Pellegrino, et al. Front Immunol. 2024;15(NA). PMC10899349, F1
Text mining of the figure suggests these Homo sapiens genes: IGF1, IGF1R, BRAF, MTOR, GSK3B, CTNNB1

Caption: The IGF1/IGF1R axis and its downstream signaling pathway. In presence of IGF1, IGF1R activates downstream signaling pathways implicated in cancer cell proliferation and survival as well as in immunomodulation
